Caption: DNMT inhibitors and PTEN/PI3K/Akt pathway. PTEN/PI3K/Akt pathway physiologically plays a key role in the control of many processes essential for the cellular life. The tumor suppressor PTEN negatively controls the PI3K/Akt pathway and its epigenetic loss, frequent in cancer cells, leads to the aberrant pathway activation. DNMT inhibitors restore the PTEN expression by epigenetic mechanisms.
Paper: Biological rationale for the use of DNA methyltransferase inhibitors as new strategy for modulation of tumor response to chemotherapy and radiation. Giovanni L Gravina, et al. Mol Cancer. 2010;9:305-305. PMC3001713, F2
Pathway figure: DNMT inhibitors and PTEN/PI3K/Akt pathway
